Organism: Gluconacetobacter diazotrophicus (strain ATCC 49037 / DSM 5601 / CCUG 37298 / CIP 103539 / LMG 7603 / PAl5)

Sub-pathway: L-isoleucine from 2-oxobutanoate
Step 2 of 4: Ketol-acid reductoisomerase (NADP(+)), gene ilvC (GDI0024), UniProt A9GZJ4, EC 1.1.1.86
  (2R)-2,3-dihydroxy-3-methylbutanoate + NADP(+) = (2S)-2-acetolactate + NADPH + H(+) [RHEA:22068]
  (2R,3R)-2,3-dihydroxy-3-methylpentanoate + NADP(+) = (S)-2-ethyl-2-hydroxy-3-oxobutanoate + NADPH + H(+) [RHEA:13493]
  Cofactors: Mg(2+)
  Evidence for the pathway: by sequence model

Pathway: L-isoleucine biosynthesis (amino-acid biosynthesis) in Gluconacetobacter diazotrophicus (strain ATCC 49037 / DSM 5601 / CCUG 37298 / CIP 103539 / LMG 7603 / PAl5).
